Hexadecenal (cpd03650) in ModelSEED biochemistry

formula C16H30O, charge 0, mass 238.0

Formed in:
- NADP + Hexadecanal <=> NADPH + H+ + Hexadecenal (rxn14226)
Consumed in:
- Phosphoethanolamine + Hexadecenal <=> Sphingosine 1-phosphate (rxn03458, EC 4.1.2.-, 4.1.2.27)